PdxR regulon
Macrococcus caseolyticus JCSC5402, RegPrecise 3

Biological process: Pyridoxine biosynthesis
Effector: Pyridoxal-5-phosphate
Regulator family: GntR/MocR
Regulator locus tag: MCCL_1894
Regulog: PdxR - Staphylococcaceae
Regulator type: Transcription factor
Regulation mode: activator
Size: 2 genes in 1 operons
Method: comparative genomics reconstruction; positions are relative to the first gene's start codon

Regulated operons:
Operon pdxS-pdxT
  Site: ACTGACCC-(16)-ACTGATAC-(7)-ATATCAGA at -101 (score 11.6)
  pdxS (MCCL_1893): Pyridoxine biosynthesis glutamine amidotransferase, synthase subunit (EC 2.4.2.-)
  pdxT (MCCL_1892): Pyridoxine biosynthesis glutamine amidotransferase, glutaminase subunit (EC 2.4.2.-)
